Curated chemical-gene interactions, Comparative Toxicogenomics Database
Organism: Oryctolagus cuniculus

The compound results in decreased activity of protein:
- MAOB (PMID 6814441)

Compound: 1,4-dinitrobenzene (MeSH C053052)
